Sp1: innate immunity interactions
Curated in InnateDB. Organism: Mus musculus.

Sp1 physically associates with Bsx promoter (physical association; Bsx DNA). chromatin immunoprecipitation assay, epithelial cell, teratocarcinoma cell line, PMID 17944879
Sp1 physically associates with Fgf10 promoter (physical association; Fgf10 DNA). chromatin immunoprecipitation assay, mesenchymal cell, lung, PMID 23558680
Sp1 physically associates with Mina promoter (physical association; Mina DNA). chromatin immunoprecipitation assay, T cell, T-cell lymphoma cell, PMID 24324617
Sp1 physically associates with Nfatc1 (physical association). unspecified method, epithelial cell, embryonic kidney cell line, PMID 11493684
Sp1 physically associates with Nfatc2 (physical association). unspecified method, epithelial cell, embryonic kidney cell line, PMID 11493684
Sp1 physically associates with Rest (physical association). anti bait coimmunoprecipitation, epithelial cell, teratocarcinoma cell line, PMID 17944879